OptFlux repository model iCAC490: tyrosine metabolism
Organism: Clostridium acetobutylicum ATCC 824
3 reactions and 2 genes.

1. 4-hydroxy-2-oxo-heptandioate succinate semialdehyde-lyase (R01645), EC 4.1.2.-
   4-Hydroxy-2-oxo-heptanedioate ⇌ Pyruvate + Succinate semialdehyde  (cytoplasm)
   Genes: CAC1343

2. NaN (R03943), EC 2.1.1.-
   S-Adenosyl-L-methionine + N-Methyltyramine ⇌ S-Adenosyl-L-homocysteine + 2.01 H+ + Hordenine  (cytoplasm)
   Genes: Unassigned

3. 3,4-dihydroxyphenylethyleneglycol:NAD+ oxidoreductase (R04880), EC 1.1.1.1
   NAD+ + 3,4-Dihydroxyphenylethyleneglycol ⇌ NADH + H+ + 3,4-Dihydroxymandelaldehyde  (cytoplasm)
   Genes: Unassigned

Genes: CAC1343, Unassigned